A compound

Properties
  Formula: C10H17N7O5
  Exact mass: 315.1291
  Mol weight: 315.29

Classification
  Natural toxins > Marine biotoxins > Paralytic shellfish poisoning; PSP > Carbamate derivatives

Name of this compound: Neosaxitoxin
KEGG compound C17208
Also called: NeoSTX

Cross-references
  CAS: 64296-20-4
  PubChem: 135626097
  ChEBI: 167561 181363
